# Aluminum silicate
KEGG drug group DG01872

## Class
  Gastrointestinal agent
  DG01975  Agents for peptic ulcer
  DG01954  Antacid
  DG01680  Aluminum compounds antacid

## Members
  D03236  Synthetic aluminum silicate (JP19)
  D03237  Natural aluminum silicate (JP19)
